Type: synthetic organic

Targets:
1. CoV 3C-like (main) protease (inhibitor, inhibition; pIC50 5.3; sars-cov-2; PMID 34347470)
2. CoV 3C-like (main) protease (inhibitor, inhibition; pIC50 5.4; sars-cov; PMID 24080461)
3. CoV 3C-like (main) protease (inhibitor, inhibition; pIC50 5.3; sars-cov; PMID 34347470)

Ligand: ML300